Pathway figure: Proposed model of the induction of endothelial proinflammatory response and barrier dysfunction by P
Paper: Plasmodium falciparum Histones Induce Endothelial Proinflammatory Response and Barrier Dysfunction. Mark R. Gillrie, et al. Am J Pathol. 2012 Mar;180(3):1028-1039. PMC3448071, Figure 8
Automatic matches of the figure's words to Homo sapiens gene names (unchecked): MAPK12, MAPK1, MAPK11, MAPK13, MAPK10, MAPK14, MAPK9, MAPK8, MAPK3, TLR2

Caption: Proposed model of the induction of endothelial proinflammatory response and barrier dysfunction by P. falciparum histones. Parasite histones from merozoites are released in the proximity of endothelial cells during schizogony of cytoadherent IRBCs, where they exert a disruptive effect on endothelial barrier function through a charge-related mechanism. In addition, parasite histones activate TLR2 and other innate receptors, leading to the induction of inflammatory mediators through a signaling pathway involving the Src family kinases and p38 MAPK. The pathological effect of parasite histones may be further amplified by the release of host histones and other endogenous mediators from dying cells. The proinflammatory activity of both plasmodial and human histones can be inhibited by rhAPC.
